L-arginine degradation via ADI pathway in Borreliella burgdorferi (strain ATCC 35210 / DSM 4680 / CIP 102532 / B31) (Borrelia burgdorferi)

Class: Amino-acid degradation

Sub-pathway: carbamoyl phosphate from L-arginine
Step 1 of 2: Arginine deiminase, gene arcA (BB_0841), UniProt O51781, EC 3.5.3.6
  L-arginine + H2O = L-citrulline + NH4(+) [RHEA:19597]
  Location: Cytoplasm
Step 2 of 2: Ornithine carbamoyltransferase, catabolic, gene arcB (BB_0842), UniProt O51782, EC 2.1.3.3
  carbamoyl phosphate + L-ornithine = L-citrulline + phosphate + H(+) [RHEA:19513]
  Location: Cytoplasm
  Evidence for the pathway: by sequence model
